TGFB signaling in GBM progression
Glioblastoma multiforme: insights into pathogenesis, key signaling pathways, and therapeutic strategies. Ashkan Pouyan, et al. Mol Cancer. 2025;24(NA). PMC11863469, F11

TGF-β signaling in GBM progression. In GBM cells, upregulation of TGF-β1 and TGF-β2 activates the TGF-β signaling pathway, triggering a cascade of cellular events that drive tumor progression. This activation increases the expression of PDGF-BB and SMAD2/3, which enhance cell proliferation and tumor growth. Elevated SMAD2 and ZEB1 levels further promote tumor cell invasion, contributing to the aggressive and metastatic nature of GBM. TGF-β signaling also plays a crucial role in immune modulation by suppressing T cell activation and proliferation, reducing NK cell activity, and downregulating IL-2 production, thereby weakening the immune response and enabling tumor immune evasion. Additionally, TGF-β signaling drives M2 polarization of macrophages, leading to the secretion of immunosuppressive cytokines, which further enhance immune suppression within the TME

Candidate Homo sapiens genes, from OCR of the figure and alias matching: TGFBI, SMAD2, IL2
